A human gene variant entry

Variations:
* mutations; OmimVar: 611360

Networks:
* Interstrand crosslink repair (nt06508)

Diseases:
* Fanconi anemia (H00238)

Name of this variant: FANCI mutation
KEGG variant 55215v1, Homo sapiens
Type: Loss of function
Gene: FANCI  FA complementation group I

References:
* Dorsman JC et al. Identification of the Fanconi anemia complementation group I gene, FANCI. Cell Oncol 29:211-8 (2007) PMID:17452773
